# LacR regulon

Organism: Streptococcus agalactiae 2603V/R
Source: RegPrecise 3
Regulator type: Transcription factor
Regulation mode: repressor
Size: 9 genes in 3 operons
Method: comparative genomics reconstruction; positions are relative to the first gene's start codon

Regulated operons:
- lacA-lacB-lacC-lacD-lacX. Site: TACAAACAA-(1)-AACAAACAA at -69 (score 9). Genes: lacA (SAG1931): Galactose-6-phosphate isomerase, LacA subunit (EC 5.3.1.26); lacB (SAG1930): Galactose-6-phosphate isomerase, LacB subunit (EC 5.3.1.26); lacC (SAG1929): Tagatose-6-phosphate kinase (EC 2.7.1.144); lacD (SAG1928): Tagatose 1,6-diphosphate aldolase (EC 4.1.2.40); lacX (SAG1927): Predicted aldose 1-epimerase.
- gatA-gatB-gatC. Site: AATAAACAA-(1)-AATAAACAA at -137 (score 9.1). Genes: gatA (SAG1935): Galactose-specific PTS, EIIA component (EC 2.7.1.69); gatB (SAG1934): Galactose-specific PTS, EIIB component (EC 2.7.1.69); gatC (SAG1933): Galactose-specific PTS, EIIC component (EC 2.7.1.69).
- lacR. Site: TTGTTTATT-(1)-TTGTTTATT at -91 (score -2.3). Genes: lacR (SAG1936): Lactose utilization transcriptional regulator LacR, DeoR family.

Biological process: Lactose utilization; Galactose utilization
Effector: D-galactose-6-phosphate
Regulator family: DeoR
Regulator locus tag: SAG1936
Regulog: LacR - Streptococcaceae
